The pH-low Insertion Peptide (pHLIP) Family (TC 1.D.91)
=======================================================

Transporter Classification Database family. Class 1: Channels/Pores; subclass 1.D: Non-Ribosomally Synthesized Channels.

The pH-low Insertion Peptide (pHLIP) Family The pH-low insertion peptide (pHLIP) is a leading peptide technology to target the extracellular acidosis that characterizes solid tumors. The pHLIP binds to lipid membranes and responds to acidification by undergoing a coupled folding/membrane insertion process. In the final transmembrane state, the C terminus of pHLIP becomes exposed to the cytoplasm of the target cell, providing a means to translocate membrane-impermeable drug cargoes across the plasma membrane of cancer cells. There exists a need to develop improved pHLIP variants to target tumors with greater efficiency. Characterization of such variants typically relies on determining the pK parameter, the pH midpoint of peptide insertion into the lipid bilayer. Scott et al. 2017 reported that the pK value is dependent on the method used for its determination. Membrane insertion of pHLIP involves at least four intermediate states, which are believed to be linked to the staggered titration of key acidic residues. Their data indicate that membrane translocation of the C terminus of pHLIP, the folding step more directly relevant to drug delivery, occurs primarily at acidic pH values.